Particulate Matter (part 17 of 42)
Mus musculus, Comparative Toxicogenomics Database, MeSH D052638

- [Vehicle Emissions results in increased abundance of Particulate Matter] which results in increased expression of IL1B protein (PMID 39067743)
- IL1R1 protein affects the reaction [Particulate Matter results in increased expression of and results in increased secretion of MMP2 protein] (PMID 37919797)
- IL1R1 protein affects the reaction [Particulate Matter results in increased expression of and results in increased secretion of MMP9 protein] (PMID 37919797)
- [Air Pollutants results in increased abundance of Particulate Matter] which results in increased expression of IL1RL1 mRNA (PMID 30682754)
- [Air Pollutants results in increased abundance of Particulate Matter] which results in increased expression of IL1RN mRNA (PMID 36008994)
- [[Particulate Matter co-treated with Methylene Chloride] results in increased abundance of Polycyclic Aromatic Hydrocarbons] which results in increased expression of IL1RN mRNA (PMID 29335169)
- [Air Pollutants results in increased abundance of Particulate Matter] which results in decreased expression of IL2 protein (PMID 32579111)
- Particulate Matter promotes the reaction [Antigens, Dermatophagoides results in increased expression of and results in increased secretion of IL21 mRNA] (PMID 29846732)
- [Particulate Matter results in increased abundance of Nitrates] which results in increased expression of IL21R mRNA (PMID 35964746)
- [Air Pollutants results in increased abundance of Particulate Matter] which results in increased expression of IL22 mRNA (PMID 20932730, 32846909)
- [Air Pollutants results in increased abundance of Particulate Matter] which results in increased expression of IL23A mRNA (PMID 36008994)
- [Antigens, Dermatophagoides co-treated with Particulate Matter] results in increased expression of IL23A protein (PMID 24060272)
- Lovastatin inhibits the reaction [Particulate Matter results in increased expression of IL24 protein] (PMID 39029221)
- Particulate Matter results in increased expression of and results in increased secretion of IL24 protein (PMID 28351761)
- [Particulate Matter co-treated with Antigens, Dermatophagoides] results in increased expression of IL25 protein (PMID 27315767)
- [Air Pollutants results in increased abundance of Particulate Matter] which results in increased expression of IL27 mRNA (PMID 36008994)
- Particulate Matter promotes the reaction [Antigens, Dermatophagoides results in increased expression of and results in increased secretion of IL27 mRNA] (PMID 29846732)
- [Particulate Matter results in increased abundance of Nitrates] which results in increased expression of IL2RG mRNA (PMID 35964746)
- [Particulate Matter co-treated with Antigens, Dermatophagoides] results in increased expression of IL3 protein (PMID 27315767)
- [[Air Pollutants results in increased abundance of Particulate Matter] results in increased abundance of [Polycyclic Aromatic Hydrocarbons co-treated with Endotoxins]] which results in increased expression of IL33 protein (PMID 35527008)
- ethyl 6-(N-(2-chloro-4-fluorophenyl)sulfamoyl)cyclohex-1-ene-1-carboxylate inhibits the reaction [[[Air Pollutants results in increased abundance of Particulate Matter] which results in increased abundance of Polycyclic Aromatic Hydrocarbons] which results in increased expression of IL33 mRNA] (PMID 35527008)
- [Particulate Matter co-treated with Antigens, Dermatophagoides] results in increased expression of IL33 protein (PMID 27315767)
- Particulate Matter promotes the reaction [ovalbumin-alum results in increased expression of IL33 mRNA] (PMID 29540228)
- TLR4 gene mutant form inhibits the reaction [[[Air Pollutants results in increased abundance of Particulate Matter] which results in increased abundance of Polycyclic Aromatic Hydrocarbons] which results in increased expression of IL33 mRNA] (PMID 35527008)
- [[Air Pollutants results in increased abundance of Particulate Matter] which co-treated with Ovalbumin] results in increased expression of IL36A mRNA (PMID 32846909)
- [Air Pollutants results in increased abundance of Particulate Matter] which results in increased expression of IL36A mRNA (PMID 32846909)
- [Air Pollutants results in increased abundance of Particulate Matter] which results in decreased secretion of IL4 protein (PMID 24886175)
- [Air Pollutants results in increased abundance of Particulate Matter] which results in increased expression of IL4 protein (PMID 29621558)
- [asarum oil results in increased abundance of Oils, Volatile] inhibits the reaction [[Ovalbumin co-treated with Particulate Matter] results in increased expression of IL4 mRNA] (PMID 35335934)
- [[Coal results in increased abundance of Particulate Matter] which co-treated with OVA protein] results in increased expression of and results in increased secretion of IL4 protein (PMID 30713661)
- Dexamethasone inhibits the reaction [[Ovalbumin co-treated with Particulate Matter] results in increased expression of IL4 mRNA] (PMID 35335934)
- Diethylhexyl Phthalate promotes the reaction [Particulate Matter results in increased secretion of IL4 protein] (PMID 36549504)
- IL4 protein results in increased susceptibility to Particulate Matter (PMID 10550748)
- [Ovalbumin co-treated with Particulate Matter] results in increased expression of IL4 mRNA (PMID 35335934)
- Particulate Matter analog promotes the reaction [Picryl Chloride results in increased expression of IL4] (PMID 23817207)
- [Particulate Matter co-treated with Antigens, Dermatophagoides] results in increased secretion of IL4 protein (PMID 27315767)
- [Particulate Matter co-treated with Ovalbumin] results in increased expression of IL4 mRNA (PMID 30969813)
- [Particulate Matter co-treated with Ovalbumin] results in increased expression of IL4 protein (PMID 30969813)
- Particulate Matter promotes the reaction [Antigens, Dermatophagoides results in increased expression of IL4 protein] (PMID 24060272)
- Particulate Matter promotes the reaction [Methacholine Compounds results in increased expression of IL4 protein] (PMID 18214922)
- Particulate Matter promotes the reaction [ovalbumin-alum results in increased expression of IL4 mRNA] (PMID 29540228)
- Particulate Matter promotes the reaction [ovalbumin-alum results in increased expression of IL4 protein] (PMID 29540228)
- Particulate Matter results in decreased expression of and results in decreased secretion of IL4 protein (PMID 29107863)
- [[Vehicle Emissions results in increased abundance of Particulate Matter] which results in increased susceptibility to OVAL protein] which results in increased expression of IL4 mRNA (PMID 24365139)
- [[Vehicle Emissions results in increased abundance of Particulate Matter] which results in increased susceptibility to OVAL protein] which results in increased secretion of IL4 protein (PMID 24365139)
- [Particulate Matter co-treated with Antigens, Dermatophagoides] results in increased expression of and results in increased secretion of IL5 protein (PMID 27315767)
- Particulate Matter promotes the reaction [ovalbumin-alum results in increased expression of IL5 mRNA] (PMID 29540228)
- Particulate Matter promotes the reaction [Ovalbumin results in increased expression of IL5 protein] (PMID 32725971)
- [Particulate Matter results in increased susceptibility to ovalbumin-alum] which results in increased expression of IL5 protein (PMID 29540228)
- [Polycyclic Aromatic Hydrocarbons co-treated with Particulate Matter] results in increased expression of IL5 protein (PMID 19654922)
- RAG2 protein affects the reaction [[Particulate Matter co-treated with Antigens, Dermatophagoides] results in increased expression of IL5 protein] (PMID 27315767)
- [[Vehicle Emissions results in increased abundance of Particulate Matter] which results in increased susceptibility to OVAL protein] which results in increased expression of IL5 mRNA (PMID 24365139)
- [[Vehicle Emissions results in increased abundance of Particulate Matter] which results in increased susceptibility to OVAL protein] which results in increased secretion of IL5 protein (PMID 24365139, 28495853)
- Acetylcysteine inhibits the reaction [Particulate Matter results in increased expression of and results in increased secretion of IL6 protein] (PMID 29329563)
- Acetylcysteine inhibits the reaction [Particulate Matter results in increased expression of IL6 mRNA] (PMID 28555929)
- Acetylcysteine inhibits the reaction [Particulate Matter results in increased expression of IL6 protein] (PMID 28555929)
- Acetylcysteine inhibits the reaction [Particulate Matter results in increased secretion of IL6 protein] (PMID 28555929)
- [Air Pollutants results in increased abundance of Particulate Matter] affects the reaction [PRKAA2 protein affects the expression of IL6 mRNA] (PMID 29753072)
- [Air Pollutants results in increased abundance of Particulate Matter] promotes the reaction [Lipopolysaccharides results in increased expression of IL6 protein] (PMID 35098763)
- [Air Pollutants results in increased abundance of Particulate Matter] which results in increased expression of and results in increased secretion of IL6 protein (PMID 30682754)
- [Air Pollutants results in increased abundance of Particulate Matter] which results in increased expression of IL6 mRNA (PMID 20932730, 24886175, 29753072)
- [Air Pollutants results in increased abundance of Particulate Matter] which results in increased expression of IL6 protein (PMID 29753072, 32569800, 35098763)
- andrographolide inhibits the reaction [[Tobacco Smoke Pollution results in increased abundance of Particulate Matter] which results in increased secretion of IL6 protein] (PMID 37987454)
- [asarum oil results in increased abundance of Oils, Volatile] inhibits the reaction [[Ovalbumin co-treated with Particulate Matter] results in increased expression of IL6 mRNA] (PMID 35335934)
- astaxanthine inhibits the reaction [[Vehicle Emissions results in increased abundance of Particulate Matter] which results in increased expression of IL6 mRNA] (PMID 33008094)
- Berberine inhibits the reaction [Particulate Matter results in increased expression of IL6 protein] (PMID 37839514)
- [chelex results in decreased abundance of Metals] inhibits the reaction [Particulate Matter results in increased secretion of IL6 protein] (PMID 26735168)
- Dexamethasone inhibits the reaction [[Ovalbumin co-treated with Particulate Matter] results in increased expression of IL6 mRNA] (PMID 35335934)
- IL6 gene mutant form inhibits the reaction [Particulate Matter results in increased phosphorylation of RELA protein] (PMID 29329563)
- IL6 gene mutant form inhibits the reaction [Particulate Matter results in increased phosphorylation of STAT3 protein] (PMID 29329563)
- IL6 protein promotes the reaction [Particulate Matter results in increased expression of SFTPB mRNA] (PMID 21494547)
- IL6 protein promotes the reaction [Particulate Matter results in increased expression of TF mRNA] (PMID 21494547)
- IL6 protein promotes the reaction [Particulate Matter results in increased expression of TF protein] (PMID 21494547)
- MYD88 protein affects the reaction [Acetylcysteine inhibits the reaction [Particulate Matter results in increased secretion of IL6 protein]] (PMID 28555929)
- MYD88 protein affects the reaction [Particulate Matter results in increased expression of IL6 protein] (PMID 28555929)
- MYD88 protein affects the reaction [Particulate Matter results in increased secretion of IL6 protein] (PMID 28555929)
- MYD88 protein affects the reaction [Polymyxin B promotes the reaction [Acetylcysteine inhibits the reaction [Particulate Matter results in increased secretion of IL6 protein]]] (PMID 28555929)
- N-(1,2,3,5,6,7-hexahydro-S-indacen-4-ylcarbamoyl)-4-(2-hydroxy-2-propanyl)-2-furansulfonamide inhibits the reaction [Particulate Matter results in increased expression of IL6 mRNA] (PMID 32996690)
- N-(1,2,3,5,6,7-hexahydro-S-indacen-4-ylcarbamoyl)-4-(2-hydroxy-2-propanyl)-2-furansulfonamide inhibits the reaction [Particulate Matter results in increased expression of IL6 protein] (PMID 32996690)
- N-(3,5-bis(trifluoromethyl)phenyl)-5-chloro-2-hydroxybenzamide inhibits the reaction [[Air Pollutants results in increased abundance of Particulate Matter] which results in increased expression of IL6 mRNA] (PMID 25358444)
- NCF2 protein affects the reaction [Particulate Matter results in increased expression of IL6 mRNA] (PMID 19371610)
- necrostatin-1 inhibits the reaction [Particulate Matter results in increased expression of IL6 mRNA] (PMID 35247514)
- NFE2L2 protein affects the reaction [[Air Pollutants results in increased abundance of Particulate Matter] which results in increased expression of IL6 mRNA] (PMID 32579111)
- [Ovalbumin co-treated with Particulate Matter] results in increased expression of IL6 mRNA (PMID 35335934)
- [Particulate Matter co-treated with Dietary Fats] results in increased secretion of IL6 protein (PMID 31513887)
- Particulate Matter promotes the reaction [Ovalbumin results in increased expression of IL6 protein] (PMID 31836503)
- Particulate Matter promotes the reaction [Tobacco Smoke Pollution results in increased expression of IL6 mRNA] (PMID 22178768)
- Particulate Matter promotes the reaction [Tobacco Smoke Pollution results in increased expression of IL6 protein] (PMID 22178768)
- Particulate Matter results in increased expression of and results in increased secretion of IL6 protein (PMID 29329563)
- [Particulate Matter results in increased susceptibility to ovalbumin-alum] which results in increased expression of IL6 protein (PMID 29540228)
- [Polycyclic Aromatic Hydrocarbons co-treated with Particulate Matter] results in increased expression of IL6 protein (PMID 19654922)
- Polymyxin B inhibits the reaction [Particulate Matter results in increased secretion of IL6 protein] (PMID 28555929)
- Polymyxin B promotes the reaction [Acetylcysteine inhibits the reaction [Particulate Matter results in increased secretion of IL6 protein]] (PMID 28555929)
- Polyphenols inhibits the reaction [[Air Pollutants results in increased abundance of Particulate Matter] which results in increased expression of IL6 mRNA] (PMID 20932730)
- PRKAA2 protein affects the reaction [[Air Pollutants results in increased abundance of Particulate Matter] which results in increased expression of IL6 mRNA] (PMID 29753072)
- Rosiglitazone inhibits the reaction [Particulate Matter results in increased expression of IL6 protein] (PMID 35670047)
- [Rotenone co-treated with Particulate Matter] results in increased expression of IL6 mRNA (PMID 33823232)
- SB 203580 inhibits the reaction [Particulate Matter promotes the reaction [Tobacco Smoke Pollution results in increased expression of IL6 mRNA]] (PMID 22178768)
- SB 203580 inhibits the reaction [Particulate Matter results in increased expression of IL6 mRNA] (PMID 19371610)
- SB 203580 inhibits the reaction [Tobacco Smoke Pollution promotes the reaction [Particulate Matter results in increased expression of IL6 mRNA]] (PMID 22178768)
- Sirolimus inhibits the reaction [[Rotenone co-treated with Particulate Matter] results in increased expression of IL6 mRNA] (PMID 33823232)
- SIRT1 protein affects the reaction [Particulate Matter results in increased expression of IL6 protein] (PMID 22262770)
- TLR2 protein affects the reaction [Particulate Matter promotes the reaction [Ovalbumin results in increased expression of IL6 protein]] (PMID 31836503)
- TLR3 protein affects the reaction [[Air Pollutants results in increased abundance of Particulate Matter] which results in increased expression of IL6 mRNA] (PMID 35247710)
- Tobacco Smoke Pollution promotes the reaction [Particulate Matter results in increased expression of IL6 mRNA] (PMID 22178768)
- Tobacco Smoke Pollution promotes the reaction [Particulate Matter results in increased expression of IL6 protein] (PMID 22178768)
- [Tobacco Smoke Pollution results in increased abundance of Particulate Matter] which results in increased expression of IL6 protein (PMID 35787437)
- [Tobacco Smoke Pollution results in increased abundance of Particulate Matter] which results in increased secretion of IL6 protein (PMID 37987454)
- undecan-2-one inhibits the reaction [Particulate Matter results in increased expression of IL6 protein] (PMID 35285579)
- [Vehicle Emissions results in increased abundance of Particulate Matter] which results in increased expression of IL6 mRNA (PMID 33008094, 34609516)
- [Vehicle Emissions results in increased abundance of Particulate Matter] which results in increased expression of IL6 protein (PMID 33525689)
- [[Vehicle Emissions results in increased abundance of Particulate Matter] which results in increased susceptibility to OVAL protein] which results in increased expression of IL6 mRNA (PMID 24365139)
- Vitamin D inhibits the reaction [Particulate Matter results in increased expression of IL6 mRNA] (PMID 30698894)
- [Air Pollutants results in increased abundance of Particulate Matter] which results in decreased expression of IL6RA mRNA (PMID 36008994)
- [[Coal results in increased abundance of Particulate Matter] which co-treated with OVA protein] results in increased expression of and results in increased secretion of IL7 protein (PMID 30713661)
- [Particulate Matter results in increased abundance of Nitrates] which results in increased expression of ILVBL mRNA (PMID 35964746)
- [Air Pollutants results in increased abundance of Particulate Matter] which results in increased expression of IMMP1L mRNA (PMID 32579111)
- [Particulate Matter results in increased abundance of Nitrates] which results in increased expression of IMP3 mRNA (PMID 35964746)
- [Air Pollutants results in increased abundance of Particulate Matter] which results in decreased expression of IMPA2 mRNA (PMID 36008994)
- [Air Pollutants results in increased abundance of Particulate Matter] which results in increased expression of IMPDH1 mRNA (PMID 32579111)
- [Particulate Matter results in increased abundance of Nitrates] which results in increased expression of IMPDH2 mRNA (PMID 35964746)
- [Particulate Matter results in increased abundance of Nitrates] which results in increased expression of INAFM1 mRNA (PMID 35964746)
- [Air Pollutants results in increased abundance of Particulate Matter] which affects the expression of INAFM2 mRNA (PMID 32636363)
- [Particulate Matter results in increased abundance of Nitrates] which results in increased expression of INAFM2 mRNA (PMID 35964746)
- [Air Pollutants results in increased abundance of Particulate Matter] which results in increased expression of INCENP mRNA (PMID 32579111)
- [Particulate Matter results in increased abundance of Nitrates] which results in increased expression of INF2 mRNA (PMID 35964746)
- [Particulate Matter results in increased abundance of Nitrates] which results in increased expression of ING1 mRNA (PMID 35964746)
- [Particulate Matter results in increased abundance of Nitrates] which results in increased expression of ING2 mRNA (PMID 35964746)
- [Air Pollutants results in increased abundance of Particulate Matter] which results in increased expression of INHA mRNA (PMID 32579111)
- [Air Pollutants results in increased abundance of Particulate Matter] which results in increased expression of INHBB mRNA (PMID 30682754)
- [Particulate Matter results in increased abundance of Nitrates] which results in increased expression of INO80B mRNA (PMID 35964746)
- [Particulate Matter results in increased abundance of Nitrates] which results in increased expression of INO80C mRNA (PMID 35964746)
- [Air Pollutants results in increased abundance of Particulate Matter] which results in increased expression of INPP4A mRNA (PMID 32579111)
- [INPP4A gene mutant form affects the susceptibility to Particulate Matter] which results in increased expression of INPP4A mRNA (PMID 21222557, 21222557)
- [Particulate Matter results in increased abundance of Nitrates] which results in increased expression of INPP5A mRNA (PMID 35964746)
- [Particulate Matter results in increased abundance of Nitrates] which results in increased expression of INPP5D mRNA (PMID 35964746)
- [Air Pollutants results in increased abundance of Particulate Matter] which results in increased expression of INPP5E mRNA (PMID 32579111)
- [Air Pollutants results in increased abundance of Particulate Matter] which results in increased expression of INPP5J mRNA (PMID 32579111)
- [Air Pollutants results in increased abundance of Particulate Matter] which results in increased expression of INPPL1 mRNA (PMID 32579111)
- [Dietary Fats co-treated with Particulate Matter] inhibits the reaction [INS protein results in increased phosphorylation of NOS2 protein] (PMID 27128347)
- Particulate Matter promotes the reaction [INS protein results in decreased phosphorylation of NOS2 protein] (PMID 27128347)
- [Air Pollutants results in increased abundance of Particulate Matter] which affects the susceptibility to INS1 protein (PMID 32780721)
- [Air Pollutants results in increased abundance of Particulate Matter] which results in increased expression of INS1 protein (PMID 33241196)
- [Dietary Fats co-treated with Particulate Matter] results in increased secretion of INS1 protein (PMID 27128347)
- Particulate Matter promotes the reaction [Glucose results in increased secretion of INS1 protein] (PMID 31095431)
- [Air Pollutants results in increased abundance of Particulate Matter] which results in increased expression of INSC mRNA (PMID 32579111)
- [Air Pollutants results in increased abundance of Particulate Matter] which results in decreased expression of INSIG1 mRNA (PMID 32780721)
- [Air Pollutants results in increased abundance of Particulate Matter] which affects the expression of INSYN2B mRNA (PMID 32636363)
- [Vehicle Emissions results in increased abundance of Particulate Matter] which results in increased expression of INSYN2B mRNA (PMID 34429070)
- [Air Pollutants results in increased abundance of Particulate Matter] which results in increased expression of INTS1 mRNA (PMID 32579111)
- [Particulate Matter results in increased abundance of Nitrates] which results in increased expression of INTS11 mRNA (PMID 35964746)
- [Particulate Matter results in increased abundance of Nitrates] which results in increased expression of INTS14 mRNA (PMID 35964746)
- [Particulate Matter results in increased abundance of Nitrates] which results in increased expression of INTS3 mRNA (PMID 35964746)
- [Particulate Matter results in increased abundance of Nitrates] which results in increased expression of INTS4 mRNA (PMID 35964746)
- [Particulate Matter results in increased abundance of Nitrates] which results in increased expression of INTS5 mRNA (PMID 35964746)
- [Air Pollutants results in increased abundance of Particulate Matter] which results in increased expression of INTS9 mRNA (PMID 32579111)
- [Particulate Matter results in increased abundance of Nitrates] which results in increased expression of INTS9 mRNA (PMID 35964746)
- [Air Pollutants results in increased abundance of Particulate Matter] which results in decreased expression of IP6K1 mRNA (PMID 29883952)
- [Particulate Matter results in increased abundance of Nitrates] which results in increased expression of IPO11 mRNA (PMID 35964746)
- [Air Pollutants results in increased abundance of Particulate Matter] which results in increased expression of IPO13 mRNA (PMID 32579111)
- [Particulate Matter results in increased abundance of Nitrates] which results in increased expression of IPO13 mRNA (PMID 35964746)
- [Particulate Matter results in increased abundance of Nitrates] which results in increased expression of IPO5 mRNA (PMID 35964746)
- [Air Pollutants results in increased abundance of Particulate Matter] which results in increased expression of IQCB1 mRNA (PMID 32579111)
- [Air Pollutants results in increased abundance of Particulate Matter] which results in increased expression of IQCE mRNA (PMID 32579111)
- [Air Pollutants results in increased abundance of Particulate Matter] which results in increased expression of IQGAP1 mRNA (PMID 32579111)
- [Air Pollutants results in increased abundance of Particulate Matter] which results in decreased expression of IQGAP3 mRNA (PMID 36008994)
- [Air Pollutants results in increased abundance of Particulate Matter] which results in increased expression of IQSEC1 mRNA (PMID 32579111)
- [Air Pollutants results in increased abundance of Particulate Matter] which results in increased expression of IQSEC2 mRNA (PMID 32579111)
- [Particulate Matter results in increased abundance of Nitrates] which results in increased expression of IRAG1 mRNA (PMID 35964746)
- [Particulate Matter results in increased abundance of Nitrates] which results in increased expression of IRAG2 mRNA (PMID 35964746)
- [Air Pollutants results in increased abundance of Particulate Matter] which results in increased expression of IRAK2 mRNA (PMID 20932730, 36008994)
- [Particulate Matter results in increased abundance of Nitrates] which results in increased expression of IRAK2 mRNA (PMID 35964746)
- [Particulate Matter results in increased abundance of Nitrates] which results in increased expression of IRAK3 mRNA (PMID 35964746)
- [Particulate Matter results in increased abundance of Nitrates] which results in increased expression of IREB2 mRNA (PMID 35964746)
- [Air Pollutants results in increased abundance of Particulate Matter] which results in increased expression of IRF1 mRNA (PMID 36008994)
- [Particulate Matter results in increased abundance of Nitrates] which results in increased expression of IRF2BP1 mRNA (PMID 35964746)
- [Particulate Matter results in increased abundance of Nitrates] which results in increased expression of IRF3 mRNA (PMID 35964746)
- [Particulate Matter results in increased abundance of Nitrates] which results in increased expression of IRF4 mRNA (PMID 35964746)
- [Particulate Matter results in increased abundance of Nitrates] which results in increased expression of IRF5 mRNA (PMID 35964746)
- [IRF6 gene mutant form affects the susceptibility to Particulate Matter] which results in decreased expression of IRF6 mRNA (PMID 21222557, 21222557)
- [Particulate Matter results in increased abundance of Nitrates] which results in increased expression of IRF8 mRNA (PMID 35964746)
- [Air Pollutants results in increased abundance of Particulate Matter] which results in increased expression of IRGM1 mRNA (PMID 36008994)
- [Air Pollutants results in increased abundance of Particulate Matter] which results in increased expression of IRGM2 mRNA (PMID 36008994)
- [Air Pollutants results in increased abundance of Particulate Matter] which results in increased expression of IRGQ mRNA (PMID 32579111)
- [Air Pollutants results in increased abundance of Particulate Matter] which results in decreased expression of IRS2 mRNA (PMID 36008994)
- [Air Pollutants results in increased abundance of Particulate Matter] which results in increased expression of IRS2 mRNA (PMID 34327871)
- [Vehicle Emissions results in increased abundance of Particulate Matter] which results in increased expression of IRS4 mRNA (PMID 34429070)
- [Air Pollutants results in increased abundance of Particulate Matter] which results in increased expression of IRX3OS mRNA (PMID 29883952)
- [Air Pollutants results in increased abundance of Particulate Matter] which results in increased expression of ISG15 mRNA (PMID 36008994)
- [Air Pollutants results in increased abundance of Particulate Matter] which results in increased expression of ISG20 mRNA (PMID 36008994)
- [Air Pollutants results in increased abundance of Particulate Matter] which results in decreased expression of ISL1 mRNA (PMID 39180775)
- [Air Pollutants results in increased abundance of Particulate Matter] which results in decreased expression of ISLR2 mRNA (PMID 29883952)
- [Air Pollutants results in increased abundance of Particulate Matter] which results in increased expression of ISLR2 mRNA (PMID 32579111)
- [Air Pollutants results in increased abundance of Particulate Matter] which results in increased expression of ISPD mRNA (PMID 29883952)
- [Air Pollutants results in increased abundance of Particulate Matter] which results in decreased expression of ISYNA1 mRNA (PMID 29883952)
- [Air Pollutants results in increased abundance of Particulate Matter] which results in increased expression of ITFG1 mRNA (PMID 32579111)
- [Particulate Matter results in increased abundance of Nitrates] which results in increased expression of ITFG1 mRNA (PMID 35964746)
- [Particulate Matter results in increased abundance of Nitrates] which results in increased expression of ITGA2B mRNA (PMID 35964746)
- [Air Pollutants results in increased abundance of Particulate Matter] which results in increased expression of ITGA3 mRNA (PMID 34356074)
- [Air Pollutants results in increased abundance of Particulate Matter] which results in increased expression of ITGA5 mRNA (PMID 36008994)
- [Particulate Matter co-treated with Antigens, Dermatophagoides] results in increased expression of ITGA6 mRNA (PMID 34051097)
- [Particulate Matter results in increased abundance of Nitrates] which results in increased expression of ITGA6 mRNA (PMID 35964746)
- [Air Pollutants results in increased abundance of Particulate Matter] which results in increased expression of ITGA7 mRNA (PMID 34356074)
- [Air Pollutants results in increased abundance of Particulate Matter] which affects the expression of ITGAD mRNA (PMID 32636363)
- [Air Pollutants results in increased abundance of Particulate Matter] which results in increased expression of ITGAL mRNA (PMID 36008994)
- [Particulate Matter co-treated with Antigens, Dermatophagoides] results in increased expression of ITGAM mRNA (PMID 34051097)
- [Soot results in increased abundance of Particulate Matter] which results in increased expression of ITGAV mRNA (PMID 37981204)
